# PETAL_VASCULAR_SYSTEM

Organism: Arabidopsis thaliana
Source: PlantGSEA

PO:0000054 petal vascular system

Genes (29):
AGP19, AT4G30830, AT4G39590, AT5G01050, AT5G02640, AtVEX1, CLE16, CLE22, CYP704B1, GA3OX3, IRX12, LAC1, LAC10, LAC14, LAC17, LAC2, LAC5, MKK7, MLO6, MSS1, NDT2, PRS, RSW10, SHP1, SUS5,
SUS6, TT10, UBP19, XIP1

Collection: other
